Cromakalim
KEGG compound C11819

Properties:
- Formula: C16H18N2O3
- Exact mass: 286.1317
- Mol weight: 286.3257

Cross-references:
- CAS: 94470-67-4
- PubChem: 13983
- ChEBI: 3921
- NIKKAJI: J259.336J
